Regulon: Glycine regulon
Species: Geobacillus kaustophilus HTA426
Database: RegPrecise 3
Biological process: Glycine metabolism
Effector: Glycine
Regulator family: RF00504
Regulog: Glycine - Bacillales
Regulator type: RNA regulatory element
Size: 3 genes in 1 operons
Method: comparative genomics reconstruction; positions are relative to the first gene's start codon

Regulated operons:
Operon gcvT-gcvP1-gcvP2
  Element: GATGACGGCAAGGGG... at -276 (score 60.6); TTGACGCAGCTCTGG... at -192 (score 38.2)
  gcvT (GK2425): Aminomethyltransferase (glycine cleavage system T protein) (EC 2.1.2.10)
  gcvP1 (GK2424): Glycine dehydrogenase [decarboxylating] (glycine cleavage system P1 protein) (EC 1.4.4.2)
  gcvP2 (GK2423): Glycine dehydrogenase [decarboxylating] (glycine cleavage system P2 protein) (EC 1.4.4.2)
